Pathway figure: Canonical Hippo kinase module
Paper: The Hippo Pathway and YAP Signaling: Emerging Concepts in Regulation, Signaling, and Experimental Targeting Strategies With Implications for Hepatobiliary Malignancies. Nathan Werneburg, et al. Gene Expr. 2020;20(1):67-74. PMC7284105, Figure 1
Text mining of the figure suggests these Homo sapiens genes: MST1, LATS1, LATS2

Caption: The canonical Hippo kinase module. The canonical Hippo pathway kinase module consists of mammalian Sterile 20-like kinase 1/2 (MST1/2), large tumor suppressor 1/2 (LATS1/2), the scaffolding protein Salvador 1 (SAV), and Mps One Binder (MOB), which phosphorylates YAP on serine 127 (S127), restricting YAP to the cytoplasm.
